4-nitrobenzaldehyde
Oryctolagus cuniculus, Comparative Toxicogenomics Database, MeSH C029915

Interactions in context:
- DHRS11 protein results in increased reduction of 4-nitrobenzaldehyde (PMID 30926317)
